octreotide, CPTA-Phe(1)-
Mus musculus, Comparative Toxicogenomics Database, MeSH C097226

Effects on cell and tissue processes:
- octreotide, CPTA-Phe(1)- results in increased somatostatin receptor signaling pathway, in Pituitary Gland, Cell Line, Tumor (PMID 7966134)
